Benzo(a)pyrene (part 16 of 18)
Mus musculus, Comparative Toxicogenomics Database, MeSH D001564

- [Potassium Dichromate co-treated with potassium chromate(VI)] inhibits the reaction [Benzo(a)pyrene results in increased expression of STX5A mRNA] (PMID 14625279)
- [lipopolysaccharide, E coli O55-B5 co-treated with Benzo(a)pyrene] affects the expression of SULT1A1 mRNA (PMID 28987381)
- SULT1A1 protein results in increased sulfation of Benzo(a)pyrene (PMID 11181495)
- [[sodium arsenite results in increased abundance of Arsenic] which co-treated with Benzo(a)pyrene] results in increased expression of SUV39H1 protein (PMID 32062438)
- [Benzo(a)pyrene co-treated with benz(a)anthracene co-treated with benzo(b)fluoranthene co-treated with chrysene] results in decreased expression of SYNE2 mRNA (PMID 27858113)
- [Benzo(a)pyrene co-treated with benz(a)anthracene co-treated with benzo(b)fluoranthene co-treated with chrysene] results in decreased expression of SYT10 mRNA (PMID 27858113)
- [Benzo(a)pyrene co-treated with benz(a)anthracene co-treated with benzo(b)fluoranthene co-treated with chrysene] results in decreased expression of SYT15 mRNA (PMID 27858113)
- [Benzo(a)pyrene co-treated with benz(a)anthracene co-treated with benzo(b)fluoranthene co-treated with chrysene] results in decreased expression of TAB2 mRNA (PMID 27858113)
- [arsenite co-treated with Benzo(a)pyrene] results in decreased expression of TACR1 mRNA (PMID 15894712)
- [Benzo(a)pyrene co-treated with benz(a)anthracene co-treated with benzo(b)fluoranthene co-treated with chrysene] results in decreased expression of TAF1 mRNA (PMID 27858113)
- [Potassium Dichromate co-treated with potassium chromate(VI)] inhibits the reaction [Benzo(a)pyrene results in increased expression of TAF6 mRNA] (PMID 14625279)
- [Benzo(a)pyrene co-treated with benz(a)anthracene co-treated with benzo(b)fluoranthene co-treated with chrysene] results in increased expression of TAP1 mRNA (PMID 27858113)
- [Benzo(a)pyrene co-treated with benz(a)anthracene co-treated with benzo(b)fluoranthene co-treated with chrysene] results in decreased expression of TBX21 mRNA (PMID 27858113)
- [Benzo(a)pyrene co-treated with benz(a)anthracene co-treated with benzo(b)fluoranthene co-treated with chrysene] results in decreased expression of TCEA3 mRNA (PMID 27858113)
- [Benzo(a)pyrene co-treated with benz(a)anthracene co-treated with benzo(b)fluoranthene co-treated with chrysene] results in increased expression of TCF19 mRNA (PMID 27858113)
- [Benzo(a)pyrene co-treated with benz(a)anthracene co-treated with benzo(b)fluoranthene co-treated with chrysene] results in decreased expression of TCF7L2 mRNA (PMID 27858113)
- [Benzo(a)pyrene co-treated with benz(a)anthracene co-treated with benzo(b)fluoranthene co-treated with chrysene] results in decreased expression of TCOF1 mRNA (PMID 27858113)
- [Benzo(a)pyrene co-treated with benz(a)anthracene co-treated with benzo(b)fluoranthene co-treated with chrysene] results in increased expression of TDRP mRNA (PMID 27858113)
- [Benzo(a)pyrene co-treated with benz(a)anthracene co-treated with benzo(b)fluoranthene co-treated with chrysene] results in increased expression of TEC mRNA (PMID 27858113)
- [Benzo(a)pyrene co-treated with benz(a)anthracene co-treated with benzo(b)fluoranthene co-treated with chrysene] results in decreased expression of TECPR1 mRNA (PMID 27858113)
- [Benzo(a)pyrene co-treated with benz(a)anthracene co-treated with benzo(b)fluoranthene co-treated with chrysene] results in increased expression of TEF mRNA (PMID 27858113)
- cycloastragenol inhibits the reaction [Benzo(a)pyrene results in decreased expression of TERT protein] (PMID 37579952)
- [Benzo(a)pyrene co-treated with benz(a)anthracene co-treated with benzo(b)fluoranthene co-treated with chrysene] results in increased expression of TEX11 mRNA (PMID 27858113)
- [Benzo(a)pyrene co-treated with benz(a)anthracene co-treated with benzo(b)fluoranthene co-treated with chrysene] results in decreased expression of TFCP2L1 mRNA (PMID 27858113)
- Benzo(a)pyrene inhibits the reaction [Dietary Fats results in increased expression of TGFB1 mRNA] (PMID 20412841)
- Cancer Vaccines inhibits the reaction [Benzo(a)pyrene results in increased expression of TGFB1 mRNA] (PMID 34437932)
- galangin inhibits the reaction [Benzo(a)pyrene results in increased expression of TGFB1 mRNA] (PMID 33663268)
- [arsenite co-treated with Benzo(a)pyrene] results in decreased expression of TGFB2 mRNA (PMID 15894712)
- [corannulene co-treated with Benzo(a)pyrene] results in increased expression of TGTP1 mRNA (PMID 32417428)
- [arsenite co-treated with Benzo(a)pyrene] results in decreased expression of THBS1 mRNA (PMID 15894712)
- [Benzo(a)pyrene co-treated with benz(a)anthracene co-treated with benzo(b)fluoranthene co-treated with chrysene] results in decreased expression of THBS1 mRNA (PMID 27858113)
- [Benzo(a)pyrene co-treated with benz(a)anthracene co-treated with benzo(b)fluoranthene co-treated with chrysene] results in decreased expression of THRAP3 mRNA (PMID 27858113)
- [corannulene co-treated with Benzo(a)pyrene] results in increased expression of THRSP mRNA (PMID 32417428)
- [Benzo(a)pyrene co-treated with benz(a)anthracene co-treated with benzo(b)fluoranthene co-treated with chrysene] results in decreased expression of THSD4 mRNA (PMID 27858113)
- [Benzo(a)pyrene co-treated with benz(a)anthracene co-treated with benzo(b)fluoranthene co-treated with chrysene] results in decreased expression of THSD7A mRNA (PMID 27858113)
- [Benzo(a)pyrene co-treated with benz(a)anthracene co-treated with benzo(b)fluoranthene co-treated with chrysene] results in increased expression of THYN1 mRNA (PMID 27858113)
- [Benzo(a)pyrene co-treated with benz(a)anthracene co-treated with benzo(b)fluoranthene co-treated with chrysene] results in increased expression of TLCD3B mRNA (PMID 27858113)
- [Benzo(a)pyrene co-treated with benz(a)anthracene co-treated with benzo(b)fluoranthene co-treated with chrysene] results in decreased expression of TLN1 mRNA (PMID 27858113)
- [Potassium Dichromate co-treated with potassium chromate(VI)] inhibits the reaction [Benzo(a)pyrene results in increased expression of TM2D2 mRNA] (PMID 14625279)
- [Benzo(a)pyrene co-treated with benz(a)anthracene co-treated with benzo(b)fluoranthene co-treated with chrysene] results in decreased expression of TMEFF2 mRNA (PMID 27858113)
- [Benzo(a)pyrene co-treated with benz(a)anthracene co-treated with benzo(b)fluoranthene co-treated with chrysene] results in decreased expression of TMEM171 mRNA (PMID 27858113)
- [Benzo(a)pyrene co-treated with benz(a)anthracene co-treated with benzo(b)fluoranthene co-treated with chrysene] results in decreased expression of TMEM245 mRNA (PMID 27858113)
- [Benzo(a)pyrene co-treated with benz(a)anthracene co-treated with benzo(b)fluoranthene co-treated with chrysene] results in decreased expression of TMEM42 mRNA (PMID 27858113)
- [Benzo(a)pyrene co-treated with benz(a)anthracene co-treated with benzo(b)fluoranthene co-treated with chrysene] results in decreased expression of TNC mRNA (PMID 27858113)
- Aspirin inhibits the reaction [Benzo(a)pyrene results in increased expression of TNF protein] (PMID 37364758)
- baicalein inhibits the reaction [Benzo(a)pyrene results in increased expression of TNF protein] (PMID 22369883)
- [Benzo(a)pyrene co-treated with Lipopolysaccharides] results in increased expression of TNF mRNA (PMID 17275222)
- [Benzo(a)pyrene co-treated with sodium bichromate] results in increased expression of TNF mRNA (PMID 22613061)
- Benzo(a)pyrene promotes the reaction [Dietary Fats results in increased expression of TNF mRNA] (PMID 20412841)
- Berberine inhibits the reaction [Benzo(a)pyrene results in increased expression of TNF mRNA] (PMID 28533128)
- Catechin inhibits the reaction [Benzo(a)pyrene results in increased expression of TNF mRNA] (PMID 28533128)
- [chromium hexavalent ion co-treated with Benzo(a)pyrene] affects the expression of TNF mRNA (PMID 25820237)
- cyanidin 3-O-glucopyranoside inhibits the reaction [Benzo(a)pyrene results in increased expression of TNF mRNA] (PMID 28533128)
- cyanidin inhibits the reaction [Benzo(a)pyrene results in increased expression of TNF mRNA] (PMID 28533128)
- gingerol inhibits the reaction [Benzo(a)pyrene results in increased expression of TNF protein] (PMID 31004597)
- hesperetin inhibits the reaction [Benzo(a)pyrene results in increased expression of TNF protein] (PMID 26546711)
- limonin inhibits the reaction [Benzo(a)pyrene results in increased activity of TNF protein] (PMID 31702096)
- [Lipopolysaccharides co-treated with Benzo(a)pyrene] results in increased expression of TNF mRNA (PMID 22466549)
- Plant Extracts inhibits the reaction [Benzo(a)pyrene results in increased expression of TNF protein] (PMID 28032951)
- Quercetin inhibits the reaction [Benzo(a)pyrene results in increased expression of TNF mRNA] (PMID 28533128)
- Resveratrol inhibits the reaction [Benzo(a)pyrene results in increased expression of TNF mRNA] (PMID 28533128, 30165701)
- [Potassium Dichromate co-treated with potassium chromate(VI)] inhibits the reaction [Benzo(a)pyrene results in increased expression of TNFAIP2 mRNA] (PMID 14625279)
- [Benzo(a)pyrene co-treated with benz(a)anthracene co-treated with benzo(b)fluoranthene co-treated with chrysene] results in increased expression of TNFRSF10B mRNA (PMID 27858113)
- [Tetradecanoylphorbol Acetate co-treated with Benzo(a)pyrene co-treated with Particulate Matter] results in increased expression of TNFRSF21 mRNA (PMID 18353537)
- [Benzo(a)pyrene co-treated with benz(a)anthracene co-treated with benzo(b)fluoranthene co-treated with chrysene] results in increased expression of TNFSF10 mRNA (PMID 27858113)
- [Potassium Dichromate co-treated with potassium chromate(VI)] inhibits the reaction [Benzo(a)pyrene results in increased expression of TOR1B mRNA] (PMID 14625279)
- [Benzo(a)pyrene co-treated with benz(a)anthracene co-treated with benzo(b)fluoranthene co-treated with chrysene] results in decreased expression of TOX4 mRNA (PMID 27858113)
- thymoquinone inhibits the reaction [Benzo(a)pyrene results in decreased expression of TP53 protein] (PMID 36193556)
- [Benzo(a)pyrene co-treated with benz(a)anthracene co-treated with benzo(b)fluoranthene co-treated with chrysene] results in decreased expression of TPK1 mRNA (PMID 27858113)
- [Benzo(a)pyrene co-treated with Dextran Sulfate] results in increased expression of TPM2 mRNA (PMID 26271895)
- [Benzo(a)pyrene co-treated with benz(a)anthracene co-treated with benzo(b)fluoranthene co-treated with chrysene] results in decreased expression of TPSB2 mRNA (PMID 27858113)
- [Benzo(a)pyrene co-treated with benz(a)anthracene co-treated with benzo(b)fluoranthene co-treated with chrysene] results in increased expression of TRAF3IP3 mRNA (PMID 27858113)
- [Benzo(a)pyrene co-treated with benz(a)anthracene co-treated with benzo(b)fluoranthene co-treated with chrysene] results in increased expression of TRIB2 mRNA (PMID 27858113)
- [Benzo(a)pyrene co-treated with benz(a)anthracene co-treated with benzo(b)fluoranthene co-treated with chrysene] results in decreased expression of TRIM35 mRNA (PMID 27858113)
- alpha-naphthoflavone inhibits the reaction [Benzo(a)pyrene affects the localization of TRP53 protein] (PMID 9006915)
- benz(a)anthracene promotes the reaction [Benzo(a)pyrene results in increased expression of TRP53 protein] (PMID 22120587)
- [Benzo(a)pyrene co-treated with benz(a)anthracene co-treated with benzo(b)fluoranthene co-treated with chrysene] results in decreased expression of TRP53 mRNA (PMID 27858113)
- Benzo(a)pyrene results in increased expression of and results in increased activity of TRP53 protein (PMID 11096091)
- chrysene promotes the reaction [Benzo(a)pyrene results in increased expression of TRP53 protein] (PMID 22120587)
- [Curcumin co-treated with Quercetin] inhibits the reaction [Benzo(a)pyrene results in decreased acetylation of TRP53 protein] (PMID 28681665)
- [Curcumin co-treated with Quercetin] inhibits the reaction [Benzo(a)pyrene results in increased phosphorylation of TRP53 protein] (PMID 28681665)
- Curcumin inhibits the reaction [Benzo(a)pyrene results in decreased acetylation of TRP53 protein] (PMID 28681665)
- epicatechin gallate promotes the reaction [Benzo(a)pyrene results in increased expression of TRP53 mRNA] (PMID 18656336)
- epigallocatechin gallate promotes the reaction [Benzo(a)pyrene results in increased expression of TRP53 mRNA] (PMID 18656336)
- fluoranthene promotes the reaction [Benzo(a)pyrene results in increased expression of TRP53 mRNA] (PMID 22120587)
- fluoranthene promotes the reaction [Benzo(a)pyrene results in increased expression of TRP53 protein] (PMID 22120587)
- fluoranthene promotes the reaction [Benzo(a)pyrene results in increased phosphorylation of TRP53 protein] (PMID 22120587)
- naphthacene promotes the reaction [Benzo(a)pyrene results in increased expression of TRP53 protein] (PMID 22120587)
- Plant Extracts inhibits the reaction [Benzo(a)pyrene results in decreased expression of TRP53 mRNA] (PMID 20869020)
- Plant Extracts inhibits the reaction [Benzo(a)pyrene results in increased expression of TRP53 protein] (PMID 28032951)
- pyrene promotes the reaction [Benzo(a)pyrene results in increased expression of TRP53 protein] (PMID 22120587)
- Quercetin inhibits the reaction [Benzo(a)pyrene results in decreased acetylation of TRP53 protein] (PMID 28681665)
- theaflavin promotes the reaction [Benzo(a)pyrene results in increased expression of TRP53 mRNA] (PMID 18656336)
- TRP53 gene mutant form results in increased susceptibility to Benzo(a)pyrene (PMID 21715664, 25995008)
- TRP53 results in increased susceptibility to [Benzo(a)pyrene co-treated with fluoranthene] (PMID 22120587)
- [XPA gene mutant form co-treated with TRP53 gene mutant form] affects the susceptibility to Benzo(a)pyrene (PMID 23052197)
- pinocembrin inhibits the reaction [Benzo(a)pyrene results in increased expression of TRP53BP1 protein] (PMID 33393179)
- [Benzo(a)pyrene co-treated with benz(a)anthracene co-treated with benzo(b)fluoranthene co-treated with chrysene] results in increased expression of TRP53INP1 mRNA (PMID 27858113)
- [chromium hexavalent ion co-treated with Benzo(a)pyrene] affects the expression of TRP73 mRNA (PMID 25820237)
- [Benzo(a)pyrene co-treated with benz(a)anthracene co-treated with benzo(b)fluoranthene co-treated with chrysene] results in increased expression of TRPV4 mRNA (PMID 27858113)
- [Benzo(a)pyrene co-treated with benz(a)anthracene co-treated with benzo(b)fluoranthene co-treated with chrysene] results in increased expression of TSC22D1 mRNA (PMID 27858113)
- [Benzo(a)pyrene co-treated with benz(a)anthracene co-treated with benzo(b)fluoranthene co-treated with chrysene] results in increased expression of TSPAN17 mRNA (PMID 27858113)
- [Benzo(a)pyrene co-treated with benz(a)anthracene co-treated with benzo(b)fluoranthene co-treated with chrysene] results in decreased expression of TSPAN18 mRNA (PMID 27858113)
- [Benzo(a)pyrene co-treated with benz(a)anthracene co-treated with benzo(b)fluoranthene co-treated with chrysene] results in increased expression of TSPAN4 mRNA (PMID 27858113)
- [Benzo(a)pyrene co-treated with benz(a)anthracene co-treated with benzo(b)fluoranthene co-treated with chrysene] results in decreased expression of TTC7 mRNA (PMID 27858113)
- [Benzo(a)pyrene co-treated with benz(a)anthracene co-treated with benzo(b)fluoranthene co-treated with chrysene] results in decreased expression of TTL mRNA (PMID 27858113)
- [Benzo(a)pyrene co-treated with benz(a)anthracene co-treated with benzo(b)fluoranthene co-treated with chrysene] results in decreased expression of TUG1 mRNA (PMID 27858113)
- [Benzo(a)pyrene co-treated with benz(a)anthracene co-treated with benzo(b)fluoranthene co-treated with chrysene] results in increased expression of TULP4 mRNA (PMID 27858113)
- [Benzo(a)pyrene co-treated with benz(a)anthracene co-treated with benzo(b)fluoranthene co-treated with chrysene] results in decreased expression of TXLNA mRNA (PMID 27858113)
- [arsenite co-treated with Benzo(a)pyrene] results in increased expression of TXNRD1 mRNA (PMID 15894712)
- [Acetylcysteine co-treated with Benzo(a)pyrene] results in increased activity of TYR protein (PMID 34856342)
- [diphenyleneiodonium co-treated with Benzo(a)pyrene] results in increased activity of TYR protein (PMID 34856342)
- [Potassium Dichromate co-treated with potassium chromate(VI)] inhibits the reaction [Benzo(a)pyrene results in increased expression of UBL7 mRNA] (PMID 14625279)
- [Benzo(a)pyrene co-treated with benz(a)anthracene co-treated with benzo(b)fluoranthene co-treated with chrysene] results in increased expression of UCP1 mRNA (PMID 27858113)
- Benzo(a)pyrene inhibits the reaction [Dietary Fats results in increased expression of UCP2 mRNA] (PMID 20412841)
- Benzo(a)pyrene promotes the reaction [Dietary Fats results in increased expression of UCP2 mRNA] (PMID 20412841)
- Berberine inhibits the reaction [Benzo(a)pyrene results in increased expression of UCP2 mRNA] (PMID 28533128)
- cyanidin inhibits the reaction [Benzo(a)pyrene results in increased expression of UCP2 mRNA] (PMID 28533128)
- Quercetin inhibits the reaction [Benzo(a)pyrene results in increased expression of UCP2 mRNA] (PMID 28533128)
- Resveratrol inhibits the reaction [Benzo(a)pyrene results in increased expression of UCP2 mRNA] (PMID 28533128)
- [Benzo(a)pyrene co-treated with benz(a)anthracene co-treated with benzo(b)fluoranthene co-treated with chrysene] results in decreased expression of UPK1A mRNA (PMID 27858113)
- [Benzo(a)pyrene co-treated with benz(a)anthracene co-treated with benzo(b)fluoranthene co-treated with chrysene] results in decreased expression of UPK3A mRNA (PMID 27858113)
- [Benzo(a)pyrene co-treated with benz(a)anthracene co-treated with benzo(b)fluoranthene co-treated with chrysene] results in increased expression of USP2 mRNA (PMID 27858113)
- [Benzo(a)pyrene co-treated with benz(a)anthracene co-treated with benzo(b)fluoranthene co-treated with chrysene] results in decreased expression of UTP14A mRNA (PMID 27858113)
- [Benzo(a)pyrene co-treated with benz(a)anthracene co-treated with benzo(b)fluoranthene co-treated with chrysene] results in decreased expression of UTRN mRNA (PMID 27858113)
- [Benzo(a)pyrene co-treated with benz(a)anthracene co-treated with benzo(b)fluoranthene co-treated with chrysene] results in decreased expression of VASH1 mRNA (PMID 27858113)
- Budesonide inhibits the reaction [Benzo(a)pyrene results in increased expression of VEGFA mRNA] (PMID 15969944)
- Budesonide inhibits the reaction [Benzo(a)pyrene results in increased expression of VEGFA protein] (PMID 15969944)
- [arsenite co-treated with Benzo(a)pyrene] results in decreased expression of VEGFD mRNA (PMID 15894712)
- [Benzo(a)pyrene co-treated with benz(a)anthracene co-treated with benzo(b)fluoranthene co-treated with chrysene] results in decreased expression of VPS16 mRNA (PMID 27858113)
- [Benzo(a)pyrene co-treated with benz(a)anthracene co-treated with benzo(b)fluoranthene co-treated with chrysene] results in increased expression of VPS39 mRNA (PMID 27858113)
- [Benzo(a)pyrene co-treated with benz(a)anthracene co-treated with benzo(b)fluoranthene co-treated with chrysene] results in increased expression of VRK2 mRNA (PMID 27858113)
- [Benzo(a)pyrene co-treated with benz(a)anthracene co-treated with benzo(b)fluoranthene co-treated with chrysene] results in increased expression of VSIR mRNA (PMID 27858113)
- VSNL1 protein results in decreased susceptibility to Benzo(a)pyrene (PMID 20419170)
- [Benzo(a)pyrene co-treated with benz(a)anthracene co-treated with benzo(b)fluoranthene co-treated with chrysene] results in decreased expression of WASL mRNA (PMID 27858113)
- [Benzo(a)pyrene co-treated with benz(a)anthracene co-treated with benzo(b)fluoranthene co-treated with chrysene] results in increased expression of WEE1 mRNA (PMID 27858113)
- [Benzo(a)pyrene co-treated with benz(a)anthracene co-treated with benzo(b)fluoranthene co-treated with chrysene] results in increased expression of WFDC12 mRNA (PMID 27858113)
- [Benzo(a)pyrene co-treated with Dextran Sulfate] results in increased expression of WIF1 mRNA (PMID 26271895)
- [Benzo(a)pyrene co-treated with Dextran Sulfate] results in increased expression of WIF1 protein (PMID 26271895)
- [Benzo(a)pyrene co-treated with Dextran Sulfate] results in increased expression of WNK1 mRNA (PMID 26271895)
- [Benzo(a)pyrene co-treated with benz(a)anthracene co-treated with benzo(b)fluoranthene co-treated with chrysene] results in decreased expression of XBP1 mRNA (PMID 27858113)
- carvacrol inhibits the reaction [Benzo(a)pyrene results in increased activity of XDH protein] (PMID 29019276)
- Diosmin inhibits the reaction [Benzo(a)pyrene results in increased expression of XDH protein] (PMID 32061149)
- Plant Extracts inhibits the reaction [Benzo(a)pyrene results in increased activity of XDH protein] (PMID 28032951)
- [lipopolysaccharide, E coli O55-B5 co-treated with Benzo(a)pyrene] affects the expression of XPA mRNA (PMID 28987381)
- XPA gene mutant form results in increased susceptibility to Benzo(a)pyrene (PMID 21715664)
- Folic Acid inhibits the reaction [Benzo(a)pyrene results in decreased expression of XPC mRNA] (PMID 30020114)
- XPC protein affects the susceptibility to Benzo(a)pyrene (PMID 16094661)
- [Benzo(a)pyrene co-treated with benz(a)anthracene co-treated with benzo(b)fluoranthene co-treated with chrysene] results in decreased expression of XPNPEP2 mRNA (PMID 27858113)
- [Potassium Dichromate co-treated with potassium chromate(VI)] inhibits the reaction [Benzo(a)pyrene results in increased expression of YPEL3 mRNA] (PMID 14625279)
- [Benzo(a)pyrene co-treated with benz(a)anthracene co-treated with benzo(b)fluoranthene co-treated with chrysene] results in increased expression of YPEL5 mRNA (PMID 27858113)
- [Benzo(a)pyrene co-treated with benz(a)anthracene co-treated with benzo(b)fluoranthene co-treated with chrysene] results in decreased expression of YWHAZ mRNA (PMID 27858113)
- [Benzo(a)pyrene co-treated with benz(a)anthracene co-treated with benzo(b)fluoranthene co-treated with chrysene] results in decreased expression of ZFP280D mRNA (PMID 27858113)
- [Benzo(a)pyrene co-treated with benz(a)anthracene co-treated with benzo(b)fluoranthene co-treated with chrysene] results in decreased expression of ZFP33B mRNA (PMID 27858113)
- [Benzo(a)pyrene co-treated with benz(a)anthracene co-treated with benzo(b)fluoranthene co-treated with chrysene] results in increased expression of ZFP346 mRNA (PMID 27858113)
- [Benzo(a)pyrene co-treated with benz(a)anthracene co-treated with benzo(b)fluoranthene co-treated with chrysene] results in increased expression of ZFP365 mRNA (PMID 27858113)
- [Benzo(a)pyrene co-treated with benz(a)anthracene co-treated with benzo(b)fluoranthene co-treated with chrysene] results in increased expression of ZFP367 mRNA (PMID 27858113)
- [Potassium Dichromate co-treated with potassium chromate(VI)] inhibits the reaction [Benzo(a)pyrene results in increased expression of ZFP558 mRNA] (PMID 14625279)
- [Benzo(a)pyrene co-treated with benz(a)anthracene co-treated with benzo(b)fluoranthene co-treated with chrysene] results in decreased expression of ZFP62 mRNA (PMID 27858113)
- [Benzo(a)pyrene co-treated with benz(a)anthracene co-treated with benzo(b)fluoranthene co-treated with chrysene] results in decreased expression of ZFP628 mRNA (PMID 27858113)
- [Benzo(a)pyrene co-treated with benz(a)anthracene co-treated with benzo(b)fluoranthene co-treated with chrysene] results in increased expression of ZMAT3 mRNA (PMID 27858113)
- [Potassium Dichromate co-treated with potassium chromate(VI)] inhibits the reaction [Benzo(a)pyrene results in increased expression of ZMAT3 mRNA] (PMID 14625279)
- [Benzo(a)pyrene co-treated with benz(a)anthracene co-treated with benzo(b)fluoranthene co-treated with chrysene] results in decreased expression of ZMYND15 mRNA (PMID 27858113)
- [Benzo(a)pyrene co-treated with benz(a)anthracene co-treated with benzo(b)fluoranthene co-treated with chrysene] results in decreased expression of ZMYND8 mRNA (PMID 27858113)
- [Potassium Dichromate co-treated with potassium chromate(VI)] inhibits the reaction [Benzo(a)pyrene results in increased expression of ZWINT mRNA] (PMID 14625279)

Effects on cell and tissue processes:
- Benzo(a)pyrene results in increased 5'-nucleotidase activity, in Serum (PMID 31702096)
- limonin inhibits the reaction [Benzo(a)pyrene results in increased 5'-nucleotidase activity], in Serum (PMID 31702096)
- [[Phytol co-treated with Benzo(a)pyrene] results in increased negative regulation of phosphatase activity] which results in decreased acid phosphatase activity, in Serum (PMID 30520250)
- Benzo(a)pyrene results in increased activation of cysteine-type endopeptidase activity involved in apoptotic process, in Fetus, Ovary, Germ Cells (PMID 27208085)
- Benzo(a)pyrene results in increased adipose tissue development, in Cell Line (PMID 3891103)
- Benzo(a)pyrene results in decreased alkaline phosphatase activity, in Femur (PMID 35777681)
- Acetylcysteine inhibits the reaction [Benzo(a)pyrene results in increased apoptotic process], in Osteocytes, Cell Line (PMID 35777681)
- [Aminophylline co-treated with Photosensitizing Agents co-treated with Benzo(a)pyrene] results in increased apoptotic process, in Lung (PMID 30776357)
- Benzo(a)pyrene results in decreased apoptotic process, in Lung (PMID 36193556)
- Benzo(a)pyrene results in increased apoptotic process, in Lung (PMID 28681665)
- Benzo(a)pyrene results in increased apoptotic process, in Osteocytes, Cell Line (PMID 35777681)
- Benzo(a)pyrene results in increased apoptotic process, in Myoblasts, Cell Line (PMID 35567930)
- [Quercetin co-treated with Curcumin] inhibits the reaction [Benzo(a)pyrene results in increased apoptotic process], in Lung (PMID 28681665)
- thymoquinone inhibits the reaction [Benzo(a)pyrene results in decreased apoptotic process], in Lung (PMID 36193556)
- Aspirin inhibits the reaction [Benzo(a)pyrene results in decreased associative learning] (PMID 34979192)
- Benzo(a)pyrene results in decreased associative learning (PMID 34979192)
- [Benzo(a)pyrene results in increased autophagy] which results in increased autophagosome, in Uterus (PMID 39454710)
- [Benzo(a)pyrene results in increased autophagy] which results in increased autophagosome, in Endometrium, Stromal Cells, Cells, Cultured (PMID 39454710)
- Benzo(a)pyrene results in increased autophagy, in Uterus (PMID 39454710)
- Benzo(a)pyrene results in increased autophagy, in Endometrium, Stromal Cells, Cells, Cultured (PMID 39454710)
- Benzo(a)pyrene results in increased axon development, in CA1 Region, Hippocampal, Adrenergic Neurons, Axons (PMID 37373040)
- Benzo(a)pyrene results in increased axon development, in CA3 Region, Hippocampal, Adrenergic Neurons, Axons (PMID 37373040)
- Benzo(a)pyrene results in increased axon development, in CA3 Region, Hippocampal, Serotonergic Neurons, Axons (PMID 37373040)
- Benzo(a)pyrene affects bile acid metabolic process, in Plasma (PMID 32417428)
- Benzo(a)pyrene affects bile acid metabolic process, in Serum (PMID 39111554)
- [Benzo(a)pyrene affects bile acid metabolic process] which results in increased abundance of Bile Acids and Salts, in Plasma (PMID 32417428)
- [Benzo(a)pyrene affects bile acid metabolic process] which results in increased abundance of Bile Acids and Salts, in Serum (PMID 39111554)
- Benzo(a)pyrene affects bone development, in Femur, Cortical Bone (PMID 35777681)
- Benzo(a)pyrene affects bone mineralization, in Femur, Cortical Bone (PMID 35777681)
- Benzo(a)pyrene affects bone trabecula formation, in Femur, Cortical Bone (PMID 35777681)
- Benzo(a)pyrene results in increased cell death, in Femur, Cortical Bone (PMID 35777681)
- Benzo(a)pyrene results in increased cell death, in Embryo, Mammalian, Ovary, Embryonic Germ Cells (PMID 35993611)
- Acetylcysteine inhibits the reaction [Benzo(a)pyrene results in increased cell migration], in Mammary Glands, Animal, Cell Line, Tumor (PMID 25724548)
- Benzo(a)pyrene results in increased cell migration, in Mammary Glands, Animal, Cell Line, Tumor (PMID 25724548)
- U 0126 inhibits the reaction [Benzo(a)pyrene results in increased cell migration], in Mammary Glands, Animal, Cell Line, Tumor (PMID 25724548)
- Benzo(a)pyrene inhibits the reaction [Dextran Sulfate results in increased cell population proliferation], in Colon, Epithelial Cells (PMID 34998820)
- Benzo(a)pyrene results in decreased cell population proliferation, in Embryonic Stem Cells, Cells, Cultured (PMID 25230394)
- Benzo(a)pyrene results in decreased cell population proliferation, in Embryonic Structures, Fibroblasts, Cells, Cultured (PMID 25230394)
- Benzo(a)pyrene results in decreased cell population proliferation, in Lung, Stem Cells, Cells, Cultured (PMID 33429317)
